Relations of Homo sapiens ZIC3 in Comparative Toxicogenomics Database, through Pathway Commons
Pathway Commons computed the links between genes from records about chemicals. Many just mean that two genes share a chemical or a treatment in the cited papers.

ZIC3 has its expression controlled by NOG [PMID 27188386].
ZIC3 is affected by 17beta-estradiol [PMID 31614463]; 2,2',4,4'-Tetrabromodiphenyl ether [PMID 31326446]; 2-palmitoylglycerol [PMID 37199045]; 3,3',5,5'-tetrabromobisphenol A [PMID 31326446]; Resveratrol [PMID 23557933]; Silver [PMID 26551752]; Tetrachlorobisphenol A [PMID 31326446]; all-trans-retinoic acid [PMID 21934132]; belinostat [PMID 26272509, 27188386]; benzo[a]pyrene [PMID 27901495]; carbamazepine [PMID 25979313]; decabromodiphenyl ether [PMID 31326446]; dorsomorphin [PMID 27188386]; entinostat [PMID 26272509, 27188386]; fonofos [PMID 22847954]; methylmercury chloride [PMID 23179753]; nickel atom [PMID 14575637]; panobinostat [PMID 26272509, 27188386]; parathion [PMID 22847954]; phenylmercury acetate [PMID 27188386]; terbufos [PMID 22847954]; trichostatin A [PMID 14575637, 15901671, 24935251, 26272509, 27188386]; valproic acid [PMID 15901671, 21427059, 23179753, 24383497, 24896083, 25979313 and 4 more]; vorinostat [PMID 27188386].